Curated chemical-gene interactions, Comparative Toxicogenomics Database
Organism: Homo sapiens

The compound results in decreased phosphorylation of protein:
- AKT1, MTOR, RPS6 (PMID 31712395)

The compound results in decreased expression of mRNA:
- COL1A1, COL1A2 (PMID 15983038)

The compound results in decreased secretion of protein:
- IFNG, IL2 (PMID 31712395)

The compound results in increased expression of protein:
- TP53 (PMID 31712395)

Interactions in context:
- IL7 protein inhibits the reaction [the compound results in decreased phosphorylation of AKT1 protein] (PMID 31712395)
- the compound inhibits the reaction [mono-(2-ethylhexyl)phthalate results in increased expression of IFNL1 mRNA] (PMID 37611859)
- the compound inhibits the reaction [mono-(2-ethylhexyl)phthalate results in increased expression of IFNL2 mRNA] (PMID 37611859)
- the compound inhibits the reaction [mono-(2-ethylhexyl)phthalate results in increased expression of IL33 mRNA] (PMID 37545493)
- the compound affects the splicing of and affects the expression of MDM4 mRNA alternative form (PMID 31712395)

Effects on cell and tissue processes:
- [[Plasticizers co-treated with Cosmetics co-treated with Flame Retardants co-treated with perfluorooctanoic acid co-treated with Phytoestrogens] affects adenosine metabolic process] which affects the abundance of the compound, in MCF-7 Cells (PMID 33325755)
- the compound results in decreased canonical glycolysis, in CD8-Positive T-Lymphocytes (PMID 31712395)
- the compound results in decreased CD8-positive, alpha-beta T cell proliferation, in CD8-Positive T-Lymphocytes (PMID 31712395)
- IL7 protein inhibits the reaction [the compound results in decreased CD8-positive, alpha-beta T cell proliferation], in CD8-Positive T-Lymphocytes (PMID 31712395)
- the compound results in decreased glucose import, in CD8-Positive T-Lymphocytes (PMID 31712395)
- the compound results in decreased glucose metabolic process, in CD8-Positive T-Lymphocytes (PMID 31712395)
- [Cantharidin affects regulation of cellular metabolic process] which results in decreased abundance of the compound, in Hepatocytes, Cell Line (PMID 32726682)
- [epigallocatechin gallate affects regulation of cellular metabolic process] which results in decreased abundance of the compound, in HT29 Cells (PMID 32512070)
- [ochratoxin A affects regulation of cellular metabolic process] which results in decreased abundance of the compound, in Kidney Tubules, Proximal, Cell Line (PMID 30559759)
- the compound results in decreased T cell activation involved in immune response, in CD8-Positive T-Lymphocytes (PMID 31712395)

Compound: 5'-methylthioadenosine (MeSH C008500)
